Curated chemical-gene interactions, Comparative Toxicogenomics Database
Organism: Homo sapiens

Interactions in context:
- the compound affects the reaction [ARRB2 protein binds to CNR1 protein] (PMID 31192526)
- the compound promotes the reaction [ARRB2 protein binds to CNR2 protein] (PMID 31192526)
- the compound binds to and results in increased activity of CNR1 protein (PMID 29963207)
- the compound binds to and results in increased activity of CNR2 protein (PMID 29963207)

Compound: 5F-APP-PICA (MeSH C000706129)
